MNXR137812: Rha-(a1,3)-Rha-(a1,3)-Rha-(a1,3)-GlcNac-pyrophosphorylundecaprenol synthesis

Reaction: 2 GMP (MNXM1101285) + Rha-(a1,3)-Rha-(a1,3)-Rha-(a1,3)-N-acetylglucosamine pyrophosphorylundecaprenol (MNXM12884) = Rha-(alpha1,3)-N-acetylglucosamine pyrophosphorylundecaprenol (MNXM12885) + 2 GDP-alpha-D-rhamnose (MNXM1829)
Not balanced or not checked.

The same reaction in each source database:
- ModelSEED rxn13900 (Rha-(a1,3)-Rha-(a1,3)-Rha-(a1,3)-GlcNac-pyrophosphorylundecaprenol synthesis; RHA3GLCNACPPUNDs): 4 H+ + 2 GDP-D-rhamnose + Rha-(alpha1,3)-N-acetylglucosamine pyrophosphorylundecaprenol = 2 GMP + Rha-(a1,3)-Rha-(a1,3)-Rha-(a1,3)-N-acetylglucosamine pyrophosphorylundecaprenol
